EC 1.13.12.10: lysine 6-monooxygenase (BRENDA)
Class: Oxidoreductases > Acting on single donors with incorporation of molecular oxygen (oxygenases) > With incorporation of one atom of oxygen (internal monooxygenases or internal mixed-function oxidases)
deleted, reaction covered by EC 1.14.13.59